MNXR206555: reaction in the MetaNetX namespace

Reaction: (25R)-cholest-5-en-3beta,7alpha,26-triol (MNXM1104086) + H(+) (MNXM1) + 2 O2 (MNXM735438) + 2 NADPH (MNXM738702) = 3beta,7alpha-dihydroxy-5-cholestenoate (MNXM1560334) + 2 NADP(+) (MNXM5) + 3 H2O (WATER)
Mass and charge balanced.

The same reaction in each source database:
- VMH RE2632C: 2 O2 + h + 2 Nicotinamide adenine dinucleotide phosphate - reduced + 7alpha,26-dihydroxycholesterol => 3 Water + 2 Nicotinamide adenine dinucleotide phosphate + 3beta,7alpha-dihydroxy-5-cholestenoate
- VMH RE2632M: 2 O2 + h + 2 Nicotinamide adenine dinucleotide phosphate - reduced + 7alpha,27-dihydroxycholesterol => 3 Water + 2 Nicotinamide adenine dinucleotide phosphate + 3beta,7alpha-dihydroxy-5-cholestenoate
